Pharmacological Effects and Underlying Mechanisms of Licorice-Derived Flavonoids
Pharmacological Effects and Underlying Mechanisms of Licorice-Derived Flavonoids. Yufan Wu, et al. Evid Based Complement Alternat Med. 2022;2022:9523071. PMC8786487, F3

The main signaling pathway of anti-inflammation of licorice flavonoids.

Candidate Homo sapiens genes, from OCR of the figure and alias matching: TLR4, MYD88, KEAP1, JUN, IL1B
